CYB5R1 (Homo sapiens): relations recorded in Comparative Toxicogenomics Database
Gene-to-gene relations here were derived automatically, often by joining two papers through a shared chemical. They need not mean that one gene acts on the other.

CYB5R1 has its expression controlled by INS [PMID 28628672]; NOG [PMID 27188386].
CYB5R1 is affected by 2,4,6-tribromophenol [PMID 31675489]; 3,3',5,5'-tetrabromobisphenol A [PMID 31675489]; 3-isobutyl-1-methyl-7H-xanthine [PMID 28628672]; 4,4'-sulfonyldiphenol [PMID 34186270]; CGP 52608 [PMID 28238834]; Cuprizon [PMID 34122009]; Enterolactone [PMID 19167446]; N(alpha)-methyl-L-tryptophan [PMID 31054353]; Resveratrol [PMID 19167446]; all-trans-retinoic acid [PMID 23724009]; benzo[a]pyrene [PMID 21632981, 22228805, 27901495]; benzo[a]pyrene diol epoxide I [PMID 20382639]; bis(2-chloroethyl) sulfide [PMID 25102026]; bis(2-ethylhexyl) phthalate [PMID 31163220]; bisphenol F [PMID 28628672, 34186270]; bortezomib [PMID 20977926]; cadmium atom [PMID 35301059]; cisplatin [PMID 27594783]; clozapine [PMID 34122009]; cobalt dichloride [PMID 19320972, 19376846]; coumestrol [PMID 19167446]; cyclosporin A [PMID 20106945, 27989131]; dexamethasone [PMID 28628672]; dorsomorphin [PMID 27188386]; formaldehyde [PMID 23649840].
CYB5R1 is affected by haloperidol [PMID 34122009]; hydralazine [PMID 17183730]; indometacin [PMID 28628672]; lead(0) [PMID 31636367]; menadione [PMID 20044591]; methyl methanesulfonate [PMID 23649840]; motexafin gadolinium [PMID 16357179]; paracetamol [PMID 22230336, 33387578]; phenylmercury acetate [PMID 26272509, 27188386]; propanal [PMID 26079696]; sunitinib [PMID 31533062]; thapsigargin [PMID 29453283]; trichostatin A [PMID 28542535]; valproic acid [PMID 17183730, 23179753, 27188386, 29154799]; zinc acetate [PMID 16357179].
CYB5R1 is in a complex with RORA.